Pathway figure: Construction of ML-hGRN for lignocellulosic pathway
Paper: Bottom-up GGM algorithm for constructing multilayered hierarchical gene regulatory networks that govern biological pathways or processes. Sapna Kumari, et al. BMC Bioinformatics. 2016;17:132. PMC4797117, F1
Text mining of the figure suggests these Homo sapiens genes: TBCE, IRX4, MYBL2, SND1, ZFP3

Caption: Construction of ML-hGRN for lignocellulosic pathway. a. Four-layered hGRN built with GGM bottom-up algorithm. The gene IDs represented by each symbol can be found in Additional file : Table S1. b. The gene association network of lignocellulosic pathway built with ARACNE algorithm that identifies expression profile-dependent genes. The input files for both bottom-up GGM algorithm and ARANCE include the profiles of 1622 transcription factors and 25 lignocellulosic pathway genes. The nodes with coral (red) color highlight in both networks are known regulatory TFs for lignocellulosic pathway in existing knowledgebase. The gene IDs represented by each symbol can be found in Additional file : Table S2
